mevinic carboxylate (cpd38158) in ModelSEED biochemistry

formula C23H35O6, charge -1; SMILES CC[C@H](C)C(=O)O[C@H]1CCC=C2C=C[C@H](C)[C@H](CC[C@@H](O)C[C@@H](O)CC(=O)[O-])[C@H]21; InChIKey BOZILQFLQYBIIY-INTXDZFKSA-M

Synonyms: ML-236B carboxylate; compactin carboxylate; mevastatin acid anion; mevastatin acid(1-); mevinic acid(1-)

ChEBI 142050

Formed in:
- ML-236A carboxylate + (S)-2-methylbutanoyl-[2-methylbutanoate polyketide synthase] <=> mevinic carboxylate + holo-[2-methylbutanoate polyketide synthase] (rxn54330)
- H2O + ML-236B => H+ + mevinic carboxylate (rxn55384)